Glycerate (cpd00223) in ModelSEED biochemistry

formula C3H5O4, charge -1, mass 105.0; SMILES O=C([O-])[C@H](O)CO; InChIKey RBNPOMFGQQGHHO-UWTATZPHSA-M

Synonyms: (2R)-2,3-dihydroxypropanoate; (R)-glycerate; (R)-Glycerate; (R)-glycerate anion; D-Glycerate; D-glycerate; D-glyceric acid; Glyceric acid

KEGG C00258; MetaCyc GLYCERATE; ChEBI 16659; BiGG glyc__R

Formed in:
- H2O + 3-Phosphoglycerate => Phosphate + Glycerate (rxn01099, EC 3.1.3.38)
- H2O + 2-Phospho-D-glycerate => Phosphate + Glycerate (rxn01282, EC 3.1.3.20)
- NADH + 2 H+ + Oxaloglycolate => NAD + CO2 + Glycerate (rxn01283, EC 1.1.1.92)
- NADPH + 2 H+ + Oxaloglycolate => NADP + CO2 + Glycerate (rxn01284, EC 1.1.1.92)
- H+ + Tartrate => CO2 + Glycerate (rxn01285, EC 4.1.1.73)
- H2O + NAD + D-Glyceraldehyde => NADH + 2 H+ + Glycerate (rxn01286, EC 1.2.1.3)
- H+ [outside] + Glycerate [outside] <=> H+ [inside] + Glycerate [inside] (rxn08644)
- Glycerate [inside] <=> Glycerate [outside] (rxn08645)
- H2O + 2(alpha-D-Mannosyl-6-phosphate)-D-glycerate <=> Glycerate + D-mannose-6-phosphate (rxn08884, EC 3.2.1.170)
- H2O + Acetyl-CoA + 2-oxooctanedioic acid <=> Glycerate + Pimeloyl-CoA (rxn10436)
- H2O + D-Glyceraldehyde + Oxidizedferredoxin <=> 3 H+ + Glycerate + Reducedferredoxin (rxn14108, EC 1.2.7.5)
- H2O + D-Glyceraldehyde + A <=> Glycerate + AH2 (rxn40156, EC 1.2.99.8)
- H2O + NADP + D-Glyceraldehyde => NADPH + 2 H+ + Glycerate (rxn40365, EC 1.2.1.89)
- Phosphate + 2-O-(alpha-D-Glucopyranosyl)-D-glycerate <=> Glucose-1-phosphate + Glycerate (rxn40579, EC 2.4.1.352)
- H2O + D-Glyceraldehyde + Acceptor <=> H+ + Glycerate + Donor-H2 (rxn41376, EC 1.2.99.8)
- H2O + 2-O-(alpha-D-Glucopyranosyl)-D-glycerate <=> D-Glucose + Glycerate (rxn44954, EC 3.2.1.au)
- H2O + alpha-Mannosylglycerate <=> Glycerate + alpha-D-Mannose (rxn45883, EC 3.2.1.M20)
- GDP + H+ => GDP-mannose + Glycerate (rxn47430, EC 2.4.1.269)
- NADH + 2 H+ + Dihydroxyfumarate => NAD + CO2 + Glycerate (rxn48813)
- NADPH + 2 H+ + Dihydroxyfumarate => NADP + CO2 + Glycerate (rxn48814)
- H2O + D-Glyceraldehyde + Sulfur-Acceptors <=> 3 H+ + Glycerate + Donor-H2 (rxn50460)
- H2O + alpha-Mannosylglycerate <=> D-Mannose + Glycerate (rxn54472)
- H2O + D-glyceroyl-CoA => CoA + H+ + Glycerate (rxn59501)
Consumed in:
- NAD + Glycerate <=> NADH + H+ + Hydroxypyruvate (rxn01011, EC 1.1.1.26, 1.1.1.29)
- NADP + Glycerate <=> NADPH + H+ + Hydroxypyruvate (rxn01013, EC 1.1.1.79, 1.1.1.81)
- ATP + Glycerate <=> ADP + H+ + 3-Phosphoglycerate (rxn01102, EC 2.7.1.31)
- NAD + Glycerate <=> NADH + H+ + Tartronate semialdehyde (rxn01280, EC 1.1.1.60)
- NADP + Glycerate <=> NADPH + H+ + Tartronate semialdehyde (rxn01281, EC 1.1.1.60)
- ATP + Glycerate <=> ADP + H+ + 2-Phospho-D-glycerate (rxn08647, EC 2.7.1.-, 2.7.1.165)
- Glycerate + ADPglucose <=> ADP + H+ + 2-O-(alpha-D-Glucopyranosyl)-D-glycerate (rxn16508, EC 2.4.1.268)
- GDP-mannose + Glycerate <=> GDP + H+ + alpha-Mannosylglycerate (rxn16509, EC 2.4.1.269)
- CO2 + Glycerate + NAD-P-OR-NOP <=> 2 H+ + Oxaloglycolate + NADH-P-OR-NOP (rxn16893, EC 1.1.1.92)
- Glycerate + NAD-P-OR-NOP <=> H+ + Hydroxypyruvate + NADH-P-OR-NOP (rxn19919, EC 1.1.1.81)
- Glycerate + NAD-P-OR-NOP <=> H+ + Tartronate semialdehyde + NADH-P-OR-NOP (rxn27397, EC 1.1.1.60)
- Glycerate + GDP-glucose <=> GDP + H+ + 2-O-(alpha-D-Glucopyranosyl)-D-glycerate (rxn46698)